Pathway: glycolysis
Organism: Clarkia arcuata (Glandular clarkia) (Oenothera arcuata)

Class: Carbohydrate degradation

Sub-pathway: D-glyceraldehyde 3-phosphate and glycerone phosphate from D-glucose
Step 2 of 4: Glucose-6-phosphate isomerase, cytosolic 1, gene PGIC1, UniProt P54234, EC 5.3.1.9
  alpha-D-glucose 6-phosphate = beta-D-fructose 6-phosphate [RHEA:11816]
  Location: Cytoplasm
